# ZNF580 (zinc finger protein 580)

Organism: Homo sapiens
Source: CollecTRI2
Regulator class: DNA-binding transcription factor
Content: signed links from curated resources and from text mining of abstracts (ExTRI2); counts in brackets are statements of an increase or a decrease

Activated targets (7):
- PVT1 (Pvt1 oncogene): ExTRI2; PMID 36524545
- KLF9 (KLF transcription factor 9): ExTRI2; PMID 34929337
- NTN4 (netrin 4): ExTRI2; PMID 34929337
- IGFBP3 (insulin like growth factor binding protein 3): ExTRI2; PMID 34929337
- HSPA5 (heat shock protein family A (Hsp70) member 5): ExTRI2; PMID 34929337
- ABCA1 (ATP binding cassette subfamily A member 1): ExTRI2; PMID 35949338
- APOE (apolipoprotein E): ExTRI2; PMID 35949338

Repressed targets (6):
- CXCL8 (C-X-C motif chemokine ligand 8): ExTRI2 (1 up, 2 down); PMID 21310414, 30386182, 21830064
- IL6 (interleukin 6): ExTRI2 (0 up, 5 down); PMID 30386182
- MMP2 (matrix metallopeptidase 2): ExTRI2 (1 up, 1 down); PMID 20382120
- NOS3 (nitric oxide synthase 3): ExTRI2 (3 up, 1 down); PMID 24771066
- PPARG (peroxisome proliferator activated receptor gamma): ExTRI2; PMID 35949338
- VEGFA (vascular endothelial growth factor A): ExTRI2 (1 up, 1 down); PMID 30386182, 20382120
